Phenylephrine
Mesocricetus auratus, Comparative Toxicogenomics Database, MeSH D010656

Interactions in context:
- 5-methylurapidil inhibits the reaction [ADRA1A protein results in increased susceptibility to Phenylephrine] (PMID 18604236)
- ADRA1A protein results in increased susceptibility to Phenylephrine (PMID 18604236)
- ADRA1D protein results in increased susceptibility to Phenylephrine (PMID 18604236)
- BMY 7378 inhibits the reaction [ADRA1D protein results in increased susceptibility to Phenylephrine] (PMID 18604236)
